Pathway figure: Hippo pathway in innate antiviral immunity
Paper: The Hippo Pathway in Innate Anti-microbial Immunity and Anti-tumor Immunity. Qian Zhang, et al. Front Immunol. 2020;11:1473. PMC7417304, F3
Automatic matches of the figure's words to Homo sapiens gene names (unchecked): MYD88, CGAS, LATS1, LATS2, TRAF3, MAVS, TBK1, MST1, IRF3
Automatic matches of the figure's words to Mus musculus gene names (unchecked): Myd88, Cgas, Lats1, Lats2, Traf3, Mavs, Tbk1, Mst1, Irf3

Caption: The Hippo pathway in innate antiviral immunity. Hippo-YAP signaling connects the extracellular cues to innate antiviral responses via complex regulations at multiple levels and in distinct physiological contexts.
